Pathway: adenosylcobalamin biosynthesis
Organism: Mycobacterium avium (strain 104)

Class: Cofactor biosynthesis

Sub-pathway: adenosylcobalamin from cob(II)yrinate a,c-diamide
Step 7 of 7: Adenosylcobinamide-GDP ribazoletransferase, gene cobS (MAV_2282), UniProt A0QEZ8, EC 2.7.8.26
  alpha-ribazole + adenosylcob(III)inamide-GDP = adenosylcob(III)alamin + GMP + H(+) [RHEA:16049]
  alpha-ribazole 5'-phosphate + adenosylcob(III)inamide-GDP = adenosylcob(III)alamin 5'-phosphate + GMP + H(+) [RHEA:23560]
  Cofactors: Mg(2+)
  Location: Cell membrane; Multi-pass membrane protein
  Evidence for the pathway: by sequence model
